T Cell Energy Metabolism as a Controller of Cell Fate in Transplantation
T Cell Energy Metabolism as a Controller of Cell Fate in Transplantation. Bhavana Priyadharshini, et al. Curr Opin Organ Transplant. ;20(1):21-28. PMC4387772, Figure 2

(A) Innate immune cells such as DCs dependent upon glycolytic metabolism during activation while M2 macrophages rely upon FAO via the scavenger receptor CD36. In Addition, amino acid catabolism plays an important role in mediating immunosuppression in these cells. Engagement of CD80/CD86 and pro and anti- inflammatory cytokine signaling induces IDO and Arg-1 that reduces the bioavailability of tryptophan and arginine in the local microenvironment and subsequently results in the release of downstream metabolites that blocks metabolic activity in responding T cells. (B). ERRα signaling stimulates glycolytic metabolism that includes the upregulation of Glut1, glucose uptake and increase in metabolic gene expression in activated T effector cells. During this process GAPDH, a bifunctional glycolytic enzyme that usually binds to the 3′UTR of cytokine transcripts and prevents their translation is engaged in the glycolytic pathway, thereby relieving the inhibition on cytokine translation and promoting T cell effector function. (C). Tregs are capable of degrading extracellular ATP (indicator of tissue injury) into adenosine (via CD39 and CD73) that activates A2AR (adenosine receptors) on Teff cells (B) to generate immunomodulatory signaling cascades (such as cyclic AMP [cAMP] production and NFκB (nuclear factor kappa light chain enhancer of B cells) inhibition [not shown]) in Teff cells. In contrast to Teff, Tregs utilize exogenous fatty acids (FA) to fuel their mitochondrial metabolism during differentiation. They also utilize the lipid biosynthetic pathway for the expression of CTLA4 and ICOS required for their optimal suppressive function. (D). CD8 memory T cells also utilize FAO similar to Tregs. However, in contrast to Tregs they depend upon glucose to synthesize lipids (such as cholesterol esters and triacylglycerols) that are subsequently hydrolyzed in the lysosome via lysosomal acid lipase (LAL) and used for FAO.

Text mining of the figure suggests these Homo sapiens genes: GAPDH, ARG1, CD36, CD86, CD80, CTLA4, ICOS
